Curated chemical-gene interactions, Comparative Toxicogenomics Database (part 10 of 16)
Organism: Mus musculus

- [the compound co-treated with 2,5,2',5'-tetrachlorobiphenyl co-treated with 2,4,5,2',5'-pentachlorobiphenyl co-treated with 2,2',3',4,4',5-hexachlorobiphenyl co-treated with 2,4,5,2',4',5'-hexachlorobiphenyl co-treated with PCB 180] results in increased expression of NLRP5 mRNA (PMID 25510870)
- [the compound co-treated with 2,5,2',5'-tetrachlorobiphenyl co-treated with 2,4,5,2',5'-pentachlorobiphenyl co-treated with 2,2',3',4,4',5-hexachlorobiphenyl co-treated with 2,4,5,2',4',5'-hexachlorobiphenyl co-treated with PCB 180] results in decreased expression of NLRP9A mRNA (PMID 25510870)
- [the compound co-treated with 2,5,2',5'-tetrachlorobiphenyl co-treated with 2,4,5,2',5'-pentachlorobiphenyl co-treated with 2,2',3',4,4',5-hexachlorobiphenyl co-treated with 2,4,5,2',4',5'-hexachlorobiphenyl co-treated with PCB 180] results in decreased expression of NLRP9B mRNA (PMID 25510870)
- [the compound co-treated with 2,5,2',5'-tetrachlorobiphenyl co-treated with 2,4,5,2',5'-pentachlorobiphenyl co-treated with 2,2',3',4,4',5-hexachlorobiphenyl co-treated with 2,4,5,2',4',5'-hexachlorobiphenyl co-treated with PCB 180] results in increased expression of NME4 mRNA (PMID 25510870)
- [the compound co-treated with 2,5,2',5'-tetrachlorobiphenyl co-treated with 2,4,5,2',5'-pentachlorobiphenyl co-treated with 2,2',3',4,4',5-hexachlorobiphenyl co-treated with 2,4,5,2',4',5'-hexachlorobiphenyl co-treated with PCB 180] results in decreased expression of NMNAT2 mRNA (PMID 25510870)
- [the compound co-treated with 2,5,2',5'-tetrachlorobiphenyl co-treated with 2,4,5,2',5'-pentachlorobiphenyl co-treated with 2,2',3',4,4',5-hexachlorobiphenyl co-treated with 2,4,5,2',4',5'-hexachlorobiphenyl co-treated with PCB 180] results in decreased expression of NMS mRNA (PMID 25510870)
- [the compound co-treated with 2,5,2',5'-tetrachlorobiphenyl co-treated with 2,4,5,2',5'-pentachlorobiphenyl co-treated with 2,2',3',4,4',5-hexachlorobiphenyl co-treated with 2,4,5,2',4',5'-hexachlorobiphenyl co-treated with PCB 180] results in increased expression of NNT mRNA (PMID 25510870)
- [the compound co-treated with 2,5,2',5'-tetrachlorobiphenyl co-treated with 2,4,5,2',5'-pentachlorobiphenyl co-treated with 2,2',3',4,4',5-hexachlorobiphenyl co-treated with 2,4,5,2',4',5'-hexachlorobiphenyl co-treated with PCB 180] results in increased expression of NOL4 mRNA (PMID 25510870)
- [the compound co-treated with 2,5,2',5'-tetrachlorobiphenyl co-treated with 2,4,5,2',5'-pentachlorobiphenyl co-treated with 2,2',3',4,4',5-hexachlorobiphenyl co-treated with 2,4,5,2',4',5'-hexachlorobiphenyl co-treated with PCB 180] results in increased expression of NOP58 mRNA (PMID 25510870)
- [the compound co-treated with 2,5,2',5'-tetrachlorobiphenyl co-treated with 2,4,5,2',5'-pentachlorobiphenyl co-treated with 2,2',3',4,4',5-hexachlorobiphenyl co-treated with 2,4,5,2',4',5'-hexachlorobiphenyl co-treated with PCB 180] results in increased expression of NOVA1 mRNA (PMID 25510870)
- [the compound co-treated with 2,5,2',5'-tetrachlorobiphenyl co-treated with 2,4,5,2',5'-pentachlorobiphenyl co-treated with 2,2',3',4,4',5-hexachlorobiphenyl co-treated with 2,4,5,2',4',5'-hexachlorobiphenyl co-treated with PCB 180] results in decreased expression of NPTX1 mRNA (PMID 25510870)
- [the compound co-treated with 2,5,2',5'-tetrachlorobiphenyl co-treated with 2,4,5,2',5'-pentachlorobiphenyl co-treated with 2,2',3',4,4',5-hexachlorobiphenyl co-treated with 2,4,5,2',4',5'-hexachlorobiphenyl co-treated with PCB 180] results in decreased expression of NPY4R mRNA (PMID 25510870)
- [the compound co-treated with 2,5,2',5'-tetrachlorobiphenyl co-treated with 2,4,5,2',5'-pentachlorobiphenyl co-treated with 2,2',3',4,4',5-hexachlorobiphenyl co-treated with 2,4,5,2',4',5'-hexachlorobiphenyl co-treated with PCB 180] results in decreased expression of NPY4R protein (PMID 25510870)
- [the compound co-treated with 2,5,2',5'-tetrachlorobiphenyl co-treated with 2,4,5,2',5'-pentachlorobiphenyl co-treated with 2,2',3',4,4',5-hexachlorobiphenyl co-treated with 2,4,5,2',4',5'-hexachlorobiphenyl co-treated with PCB 180] results in decreased expression of NR3C2 mRNA (PMID 25510870)
- [the compound co-treated with 2,5,2',5'-tetrachlorobiphenyl co-treated with 2,4,5,2',5'-pentachlorobiphenyl co-treated with 2,2',3',4,4',5-hexachlorobiphenyl co-treated with 2,4,5,2',4',5'-hexachlorobiphenyl co-treated with PCB 180] results in increased expression of NR4A2 mRNA (PMID 25510870)
- [the compound co-treated with 2,5,2',5'-tetrachlorobiphenyl co-treated with 2,4,5,2',5'-pentachlorobiphenyl co-treated with 2,2',3',4,4',5-hexachlorobiphenyl co-treated with 2,4,5,2',4',5'-hexachlorobiphenyl co-treated with PCB 180] results in decreased expression of NRG3 mRNA (PMID 25510870)
- [the compound co-treated with 2,5,2',5'-tetrachlorobiphenyl co-treated with 2,4,5,2',5'-pentachlorobiphenyl co-treated with 2,2',3',4,4',5-hexachlorobiphenyl co-treated with 2,4,5,2',4',5'-hexachlorobiphenyl co-treated with PCB 180] results in decreased expression of NRK mRNA (PMID 25510870)
- [the compound co-treated with 2,5,2',5'-tetrachlorobiphenyl co-treated with 2,4,5,2',5'-pentachlorobiphenyl co-treated with 2,2',3',4,4',5-hexachlorobiphenyl co-treated with 2,4,5,2',4',5'-hexachlorobiphenyl co-treated with PCB 180] results in decreased expression of NRXN3 mRNA (PMID 25510870)
- [the compound co-treated with 2,5,2',5'-tetrachlorobiphenyl co-treated with 2,4,5,2',5'-pentachlorobiphenyl co-treated with 2,2',3',4,4',5-hexachlorobiphenyl co-treated with 2,4,5,2',4',5'-hexachlorobiphenyl co-treated with PCB 180] results in increased expression of NSD2 mRNA (PMID 25510870)
- [the compound co-treated with 2,5,2',5'-tetrachlorobiphenyl co-treated with 2,4,5,2',5'-pentachlorobiphenyl co-treated with 2,2',3',4,4',5-hexachlorobiphenyl co-treated with 2,4,5,2',4',5'-hexachlorobiphenyl co-treated with PCB 180] results in increased expression of NSF mRNA (PMID 25510870)
- [the compound co-treated with 2,5,2',5'-tetrachlorobiphenyl co-treated with 2,4,5,2',5'-pentachlorobiphenyl co-treated with 2,2',3',4,4',5-hexachlorobiphenyl co-treated with 2,4,5,2',4',5'-hexachlorobiphenyl co-treated with PCB 180] results in increased expression of NSL1 mRNA (PMID 25510870)
- [the compound co-treated with 2,5,2',5'-tetrachlorobiphenyl co-treated with 2,4,5,2',5'-pentachlorobiphenyl co-treated with 2,2',3',4,4',5-hexachlorobiphenyl co-treated with 2,4,5,2',4',5'-hexachlorobiphenyl co-treated with PCB 180] results in decreased expression of NTM mRNA (PMID 25510870)
- [the compound co-treated with 2,5,2',5'-tetrachlorobiphenyl co-treated with 2,4,5,2',5'-pentachlorobiphenyl co-treated with 2,2',3',4,4',5-hexachlorobiphenyl co-treated with 2,4,5,2',4',5'-hexachlorobiphenyl co-treated with PCB 180] results in decreased expression of NTSR1 mRNA (PMID 25510870)
- [the compound co-treated with 2,5,2',5'-tetrachlorobiphenyl co-treated with 2,4,5,2',5'-pentachlorobiphenyl co-treated with 2,2',3',4,4',5-hexachlorobiphenyl co-treated with 2,4,5,2',4',5'-hexachlorobiphenyl co-treated with PCB 180] results in increased expression of NUF2 mRNA (PMID 25510870)
- [the compound co-treated with 2,5,2',5'-tetrachlorobiphenyl co-treated with 2,4,5,2',5'-pentachlorobiphenyl co-treated with 2,2',3',4,4',5-hexachlorobiphenyl co-treated with 2,4,5,2',4',5'-hexachlorobiphenyl co-treated with PCB 180] results in increased expression of NUP155 mRNA (PMID 25510870)
- [the compound co-treated with 2,5,2',5'-tetrachlorobiphenyl co-treated with 2,4,5,2',5'-pentachlorobiphenyl co-treated with 2,2',3',4,4',5-hexachlorobiphenyl co-treated with 2,4,5,2',4',5'-hexachlorobiphenyl co-treated with PCB 180] results in increased expression of NUP205 mRNA (PMID 25510870)
- [the compound co-treated with 2,5,2',5'-tetrachlorobiphenyl co-treated with 2,4,5,2',5'-pentachlorobiphenyl co-treated with 2,2',3',4,4',5-hexachlorobiphenyl co-treated with 2,4,5,2',4',5'-hexachlorobiphenyl co-treated with PCB 180] results in increased expression of NUP37 mRNA (PMID 25510870)
- [the compound co-treated with 2,5,2',5'-tetrachlorobiphenyl co-treated with 2,4,5,2',5'-pentachlorobiphenyl co-treated with 2,2',3',4,4',5-hexachlorobiphenyl co-treated with 2,4,5,2',4',5'-hexachlorobiphenyl co-treated with PCB 180] results in decreased expression of NUP93 mRNA (PMID 25510870)
- [the compound co-treated with 2,5,2',5'-tetrachlorobiphenyl co-treated with 2,4,5,2',5'-pentachlorobiphenyl co-treated with 2,2',3',4,4',5-hexachlorobiphenyl co-treated with 2,4,5,2',4',5'-hexachlorobiphenyl co-treated with PCB 180] results in decreased expression of NUPR2 mRNA (PMID 25510870)
- [the compound co-treated with 2,5,2',5'-tetrachlorobiphenyl co-treated with 2,4,5,2',5'-pentachlorobiphenyl co-treated with 2,2',3',4,4',5-hexachlorobiphenyl co-treated with 2,4,5,2',4',5'-hexachlorobiphenyl co-treated with PCB 180] results in increased expression of NUSAP1 mRNA (PMID 25510870)
- [the compound co-treated with 2,5,2',5'-tetrachlorobiphenyl co-treated with 2,4,5,2',5'-pentachlorobiphenyl co-treated with 2,2',3',4,4',5-hexachlorobiphenyl co-treated with 2,4,5,2',4',5'-hexachlorobiphenyl co-treated with PCB 180] results in decreased expression of NWD2 mRNA (PMID 25510870)
- [the compound co-treated with 2,5,2',5'-tetrachlorobiphenyl co-treated with 2,4,5,2',5'-pentachlorobiphenyl co-treated with 2,2',3',4,4',5-hexachlorobiphenyl co-treated with 2,4,5,2',4',5'-hexachlorobiphenyl co-treated with PCB 180] results in decreased expression of NXNL1 mRNA (PMID 25510870)
- [the compound co-treated with 2,5,2',5'-tetrachlorobiphenyl co-treated with 2,4,5,2',5'-pentachlorobiphenyl co-treated with 2,2',3',4,4',5-hexachlorobiphenyl co-treated with 2,4,5,2',4',5'-hexachlorobiphenyl co-treated with PCB 180] results in increased expression of NYAP2 mRNA (PMID 25510870)
- [the compound co-treated with 2,5,2',5'-tetrachlorobiphenyl co-treated with 2,4,5,2',5'-pentachlorobiphenyl co-treated with 2,2',3',4,4',5-hexachlorobiphenyl co-treated with 2,4,5,2',4',5'-hexachlorobiphenyl co-treated with PCB 180] results in increased expression of OBI1 mRNA (PMID 25510870)
- [the compound co-treated with 2,5,2',5'-tetrachlorobiphenyl co-treated with 2,4,5,2',5'-pentachlorobiphenyl co-treated with 2,2',3',4,4',5-hexachlorobiphenyl co-treated with 2,4,5,2',4',5'-hexachlorobiphenyl co-treated with PCB 180] results in increased expression of OBOX6 mRNA (PMID 25510870)
- [the compound co-treated with 2,5,2',5'-tetrachlorobiphenyl co-treated with 2,4,5,2',5'-pentachlorobiphenyl co-treated with 2,2',3',4,4',5-hexachlorobiphenyl co-treated with 2,4,5,2',4',5'-hexachlorobiphenyl co-treated with PCB 180] results in decreased expression of OGDHL mRNA (PMID 25510870)
- [the compound co-treated with 2,5,2',5'-tetrachlorobiphenyl co-treated with 2,4,5,2',5'-pentachlorobiphenyl co-treated with 2,2',3',4,4',5-hexachlorobiphenyl co-treated with 2,4,5,2',4',5'-hexachlorobiphenyl co-treated with PCB 180] results in increased expression of OGT mRNA (PMID 25510870)
- [the compound co-treated with 2,5,2',5'-tetrachlorobiphenyl co-treated with 2,4,5,2',5'-pentachlorobiphenyl co-treated with 2,2',3',4,4',5-hexachlorobiphenyl co-treated with 2,4,5,2',4',5'-hexachlorobiphenyl co-treated with PCB 180] results in increased expression of OIP5 mRNA (PMID 25510870)
- [the compound co-treated with 2,5,2',5'-tetrachlorobiphenyl co-treated with 2,4,5,2',5'-pentachlorobiphenyl co-treated with 2,2',3',4,4',5-hexachlorobiphenyl co-treated with 2,4,5,2',4',5'-hexachlorobiphenyl co-treated with PCB 180] results in decreased expression of OLFML3 mRNA (PMID 25510870)
- [the compound co-treated with 2,5,2',5'-tetrachlorobiphenyl co-treated with 2,4,5,2',5'-pentachlorobiphenyl co-treated with 2,2',3',4,4',5-hexachlorobiphenyl co-treated with 2,4,5,2',4',5'-hexachlorobiphenyl co-treated with PCB 180] results in increased expression of OLIG3 mRNA (PMID 25510870)
- [the compound co-treated with 2,5,2',5'-tetrachlorobiphenyl co-treated with 2,4,5,2',5'-pentachlorobiphenyl co-treated with 2,2',3',4,4',5-hexachlorobiphenyl co-treated with 2,4,5,2',4',5'-hexachlorobiphenyl co-treated with PCB 180] results in decreased expression of OMG mRNA (PMID 25510870)
- [the compound co-treated with 2,5,2',5'-tetrachlorobiphenyl co-treated with 2,4,5,2',5'-pentachlorobiphenyl co-treated with 2,2',3',4,4',5-hexachlorobiphenyl co-treated with 2,4,5,2',4',5'-hexachlorobiphenyl co-treated with PCB 180] results in decreased expression of OPCML mRNA (PMID 25510870)
- [the compound co-treated with 2,5,2',5'-tetrachlorobiphenyl co-treated with 2,4,5,2',5'-pentachlorobiphenyl co-treated with 2,2',3',4,4',5-hexachlorobiphenyl co-treated with 2,4,5,2',4',5'-hexachlorobiphenyl co-treated with PCB 180] results in decreased expression of OPRM1 mRNA (PMID 25510870)
- [the compound co-treated with 2,5,2',5'-tetrachlorobiphenyl co-treated with 2,4,5,2',5'-pentachlorobiphenyl co-treated with 2,2',3',4,4',5-hexachlorobiphenyl co-treated with 2,4,5,2',4',5'-hexachlorobiphenyl co-treated with PCB 180] results in decreased expression of OR10AD1C mRNA (PMID 25510870)
- [the compound co-treated with 2,5,2',5'-tetrachlorobiphenyl co-treated with 2,4,5,2',5'-pentachlorobiphenyl co-treated with 2,2',3',4,4',5-hexachlorobiphenyl co-treated with 2,4,5,2',4',5'-hexachlorobiphenyl co-treated with PCB 180] results in decreased expression of OR10AK12 mRNA (PMID 25510870)
- [the compound co-treated with 2,5,2',5'-tetrachlorobiphenyl co-treated with 2,4,5,2',5'-pentachlorobiphenyl co-treated with 2,2',3',4,4',5-hexachlorobiphenyl co-treated with 2,4,5,2',4',5'-hexachlorobiphenyl co-treated with PCB 180] results in decreased expression of OR10AK7 mRNA (PMID 25510870)
- [the compound co-treated with 2,5,2',5'-tetrachlorobiphenyl co-treated with 2,4,5,2',5'-pentachlorobiphenyl co-treated with 2,2',3',4,4',5-hexachlorobiphenyl co-treated with 2,4,5,2',4',5'-hexachlorobiphenyl co-treated with PCB 180] results in decreased expression of OR10C1 mRNA (PMID 25510870)
- [the compound co-treated with 2,5,2',5'-tetrachlorobiphenyl co-treated with 2,4,5,2',5'-pentachlorobiphenyl co-treated with 2,2',3',4,4',5-hexachlorobiphenyl co-treated with 2,4,5,2',4',5'-hexachlorobiphenyl co-treated with PCB 180] results in decreased expression of OR10S1 mRNA (PMID 25510870)
- [the compound co-treated with 2,5,2',5'-tetrachlorobiphenyl co-treated with 2,4,5,2',5'-pentachlorobiphenyl co-treated with 2,2',3',4,4',5-hexachlorobiphenyl co-treated with 2,4,5,2',4',5'-hexachlorobiphenyl co-treated with PCB 180] results in decreased expression of OR13A27 mRNA (PMID 25510870)
- [the compound co-treated with 2,5,2',5'-tetrachlorobiphenyl co-treated with 2,4,5,2',5'-pentachlorobiphenyl co-treated with 2,2',3',4,4',5-hexachlorobiphenyl co-treated with 2,4,5,2',4',5'-hexachlorobiphenyl co-treated with PCB 180] results in decreased expression of OR13C7B mRNA (PMID 25510870)
- [the compound co-treated with 2,5,2',5'-tetrachlorobiphenyl co-treated with 2,4,5,2',5'-pentachlorobiphenyl co-treated with 2,2',3',4,4',5-hexachlorobiphenyl co-treated with 2,4,5,2',4',5'-hexachlorobiphenyl co-treated with PCB 180] results in decreased expression of OR1AD8 mRNA (PMID 25510870)
- [the compound co-treated with 2,5,2',5'-tetrachlorobiphenyl co-treated with 2,4,5,2',5'-pentachlorobiphenyl co-treated with 2,2',3',4,4',5-hexachlorobiphenyl co-treated with 2,4,5,2',4',5'-hexachlorobiphenyl co-treated with PCB 180] results in increased expression of OR1E32 mRNA (PMID 25510870)
- [the compound co-treated with 2,5,2',5'-tetrachlorobiphenyl co-treated with 2,4,5,2',5'-pentachlorobiphenyl co-treated with 2,2',3',4,4',5-hexachlorobiphenyl co-treated with 2,4,5,2',4',5'-hexachlorobiphenyl co-treated with PCB 180] results in increased expression of OR1F19 mRNA (PMID 25510870)
- [the compound co-treated with 2,5,2',5'-tetrachlorobiphenyl co-treated with 2,4,5,2',5'-pentachlorobiphenyl co-treated with 2,2',3',4,4',5-hexachlorobiphenyl co-treated with 2,4,5,2',4',5'-hexachlorobiphenyl co-treated with PCB 180] results in increased expression of OR1J11 mRNA (PMID 25510870)
- [the compound co-treated with 2,5,2',5'-tetrachlorobiphenyl co-treated with 2,4,5,2',5'-pentachlorobiphenyl co-treated with 2,2',3',4,4',5-hexachlorobiphenyl co-treated with 2,4,5,2',4',5'-hexachlorobiphenyl co-treated with PCB 180] results in decreased expression of OR1L8 mRNA (PMID 25510870)
- [the compound co-treated with 2,5,2',5'-tetrachlorobiphenyl co-treated with 2,4,5,2',5'-pentachlorobiphenyl co-treated with 2,2',3',4,4',5-hexachlorobiphenyl co-treated with 2,4,5,2',4',5'-hexachlorobiphenyl co-treated with PCB 180] results in decreased expression of OR2A25 mRNA (PMID 25510870)
- [the compound co-treated with 2,5,2',5'-tetrachlorobiphenyl co-treated with 2,4,5,2',5'-pentachlorobiphenyl co-treated with 2,2',3',4,4',5-hexachlorobiphenyl co-treated with 2,4,5,2',4',5'-hexachlorobiphenyl co-treated with PCB 180] affects the expression of OR2AG1 mRNA (PMID 25510870)
- [the compound co-treated with 2,5,2',5'-tetrachlorobiphenyl co-treated with 2,4,5,2',5'-pentachlorobiphenyl co-treated with 2,2',3',4,4',5-hexachlorobiphenyl co-treated with 2,4,5,2',4',5'-hexachlorobiphenyl co-treated with PCB 180] results in decreased expression of OR2AG13 mRNA (PMID 25510870)
- [the compound co-treated with 2,5,2',5'-tetrachlorobiphenyl co-treated with 2,4,5,2',5'-pentachlorobiphenyl co-treated with 2,2',3',4,4',5-hexachlorobiphenyl co-treated with 2,4,5,2',4',5'-hexachlorobiphenyl co-treated with PCB 180] results in decreased expression of OR2AG2B mRNA (PMID 25510870)
- [the compound co-treated with 2,5,2',5'-tetrachlorobiphenyl co-treated with 2,4,5,2',5'-pentachlorobiphenyl co-treated with 2,2',3',4,4',5-hexachlorobiphenyl co-treated with 2,4,5,2',4',5'-hexachlorobiphenyl co-treated with PCB 180] results in decreased expression of OR2K2 mRNA (PMID 25510870)
- [the compound co-treated with 2,5,2',5'-tetrachlorobiphenyl co-treated with 2,4,5,2',5'-pentachlorobiphenyl co-treated with 2,2',3',4,4',5-hexachlorobiphenyl co-treated with 2,4,5,2',4',5'-hexachlorobiphenyl co-treated with PCB 180] results in decreased expression of OR2Z9 mRNA (PMID 25510870)
- [the compound co-treated with 2,5,2',5'-tetrachlorobiphenyl co-treated with 2,4,5,2',5'-pentachlorobiphenyl co-treated with 2,2',3',4,4',5-hexachlorobiphenyl co-treated with 2,4,5,2',4',5'-hexachlorobiphenyl co-treated with PCB 180] results in decreased expression of OR3A1B mRNA (PMID 25510870)
- [the compound co-treated with 2,5,2',5'-tetrachlorobiphenyl co-treated with 2,4,5,2',5'-pentachlorobiphenyl co-treated with 2,2',3',4,4',5-hexachlorobiphenyl co-treated with 2,4,5,2',4',5'-hexachlorobiphenyl co-treated with PCB 180] results in decreased expression of OR3A1C mRNA (PMID 25510870)
- [the compound co-treated with 2,5,2',5'-tetrachlorobiphenyl co-treated with 2,4,5,2',5'-pentachlorobiphenyl co-treated with 2,2',3',4,4',5-hexachlorobiphenyl co-treated with 2,4,5,2',4',5'-hexachlorobiphenyl co-treated with PCB 180] results in decreased expression of OR4A67 mRNA (PMID 25510870)
- [the compound co-treated with 2,5,2',5'-tetrachlorobiphenyl co-treated with 2,4,5,2',5'-pentachlorobiphenyl co-treated with 2,2',3',4,4',5-hexachlorobiphenyl co-treated with 2,4,5,2',4',5'-hexachlorobiphenyl co-treated with PCB 180] results in decreased expression of OR4C100 mRNA (PMID 25510870)
- [the compound co-treated with 2,5,2',5'-tetrachlorobiphenyl co-treated with 2,4,5,2',5'-pentachlorobiphenyl co-treated with 2,2',3',4,4',5-hexachlorobiphenyl co-treated with 2,4,5,2',4',5'-hexachlorobiphenyl co-treated with PCB 180] results in decreased expression of OR4C3 mRNA (PMID 25510870)
- [the compound co-treated with 2,5,2',5'-tetrachlorobiphenyl co-treated with 2,4,5,2',5'-pentachlorobiphenyl co-treated with 2,2',3',4,4',5-hexachlorobiphenyl co-treated with 2,4,5,2',4',5'-hexachlorobiphenyl co-treated with PCB 180] results in decreased expression of OR4D2 mRNA (PMID 25510870)
- [the compound co-treated with 2,5,2',5'-tetrachlorobiphenyl co-treated with 2,4,5,2',5'-pentachlorobiphenyl co-treated with 2,2',3',4,4',5-hexachlorobiphenyl co-treated with 2,4,5,2',4',5'-hexachlorobiphenyl co-treated with PCB 180] results in decreased expression of OR51H1 mRNA (PMID 25510870)
- [the compound co-treated with 2,5,2',5'-tetrachlorobiphenyl co-treated with 2,4,5,2',5'-pentachlorobiphenyl co-treated with 2,2',3',4,4',5-hexachlorobiphenyl co-treated with 2,4,5,2',4',5'-hexachlorobiphenyl co-treated with PCB 180] results in decreased expression of OR51K2 mRNA (PMID 25510870)
- [the compound co-treated with 2,5,2',5'-tetrachlorobiphenyl co-treated with 2,4,5,2',5'-pentachlorobiphenyl co-treated with 2,2',3',4,4',5-hexachlorobiphenyl co-treated with 2,4,5,2',4',5'-hexachlorobiphenyl co-treated with PCB 180] results in decreased expression of OR52E3 mRNA (PMID 25510870)
- [the compound co-treated with 2,5,2',5'-tetrachlorobiphenyl co-treated with 2,4,5,2',5'-pentachlorobiphenyl co-treated with 2,2',3',4,4',5-hexachlorobiphenyl co-treated with 2,4,5,2',4',5'-hexachlorobiphenyl co-treated with PCB 180] results in decreased expression of OR52X1 mRNA (PMID 25510870)
- [the compound co-treated with 2,5,2',5'-tetrachlorobiphenyl co-treated with 2,4,5,2',5'-pentachlorobiphenyl co-treated with 2,2',3',4,4',5-hexachlorobiphenyl co-treated with 2,4,5,2',4',5'-hexachlorobiphenyl co-treated with PCB 180] results in decreased expression of OR56B35 mRNA (PMID 25510870)
- [the compound co-treated with 2,5,2',5'-tetrachlorobiphenyl co-treated with 2,4,5,2',5'-pentachlorobiphenyl co-treated with 2,2',3',4,4',5-hexachlorobiphenyl co-treated with 2,4,5,2',4',5'-hexachlorobiphenyl co-treated with PCB 180] results in decreased expression of OR5A1 mRNA (PMID 25510870)
- [the compound co-treated with 2,5,2',5'-tetrachlorobiphenyl co-treated with 2,4,5,2',5'-pentachlorobiphenyl co-treated with 2,2',3',4,4',5-hexachlorobiphenyl co-treated with 2,4,5,2',4',5'-hexachlorobiphenyl co-treated with PCB 180] results in decreased expression of OR5AC16 mRNA (PMID 25510870)
- [the compound co-treated with 2,5,2',5'-tetrachlorobiphenyl co-treated with 2,4,5,2',5'-pentachlorobiphenyl co-treated with 2,2',3',4,4',5-hexachlorobiphenyl co-treated with 2,4,5,2',4',5'-hexachlorobiphenyl co-treated with PCB 180] results in decreased expression of OR5AK4 mRNA (PMID 25510870)
- [the compound co-treated with 2,5,2',5'-tetrachlorobiphenyl co-treated with 2,4,5,2',5'-pentachlorobiphenyl co-treated with 2,2',3',4,4',5-hexachlorobiphenyl co-treated with 2,4,5,2',4',5'-hexachlorobiphenyl co-treated with PCB 180] results in decreased expression of OR5AL5 mRNA (PMID 25510870)
- [the compound co-treated with 2,5,2',5'-tetrachlorobiphenyl co-treated with 2,4,5,2',5'-pentachlorobiphenyl co-treated with 2,2',3',4,4',5-hexachlorobiphenyl co-treated with 2,4,5,2',4',5'-hexachlorobiphenyl co-treated with PCB 180] results in decreased expression of OR5AQ1 mRNA (PMID 25510870)
- [the compound co-treated with 2,5,2',5'-tetrachlorobiphenyl co-treated with 2,4,5,2',5'-pentachlorobiphenyl co-treated with 2,2',3',4,4',5-hexachlorobiphenyl co-treated with 2,4,5,2',4',5'-hexachlorobiphenyl co-treated with PCB 180] results in decreased expression of OR5BH3 mRNA (PMID 25510870)
- [the compound co-treated with 2,5,2',5'-tetrachlorobiphenyl co-treated with 2,4,5,2',5'-pentachlorobiphenyl co-treated with 2,2',3',4,4',5-hexachlorobiphenyl co-treated with 2,4,5,2',4',5'-hexachlorobiphenyl co-treated with PCB 180] results in decreased expression of OR5D43 mRNA (PMID 25510870)
- [the compound co-treated with 2,5,2',5'-tetrachlorobiphenyl co-treated with 2,4,5,2',5'-pentachlorobiphenyl co-treated with 2,2',3',4,4',5-hexachlorobiphenyl co-treated with 2,4,5,2',4',5'-hexachlorobiphenyl co-treated with PCB 180] results in decreased expression of OR5K8 mRNA (PMID 25510870)
- [the compound co-treated with 2,5,2',5'-tetrachlorobiphenyl co-treated with 2,4,5,2',5'-pentachlorobiphenyl co-treated with 2,2',3',4,4',5-hexachlorobiphenyl co-treated with 2,4,5,2',4',5'-hexachlorobiphenyl co-treated with PCB 180] results in increased expression of OR5P4 mRNA (PMID 25510870)
- [the compound co-treated with 2,5,2',5'-tetrachlorobiphenyl co-treated with 2,4,5,2',5'-pentachlorobiphenyl co-treated with 2,2',3',4,4',5-hexachlorobiphenyl co-treated with 2,4,5,2',4',5'-hexachlorobiphenyl co-treated with PCB 180] results in decreased expression of OR5V1B mRNA (PMID 25510870)
- [the compound co-treated with 2,5,2',5'-tetrachlorobiphenyl co-treated with 2,4,5,2',5'-pentachlorobiphenyl co-treated with 2,2',3',4,4',5-hexachlorobiphenyl co-treated with 2,4,5,2',4',5'-hexachlorobiphenyl co-treated with PCB 180] results in decreased expression of OR6A2 mRNA (PMID 25510870)
- [the compound co-treated with 2,5,2',5'-tetrachlorobiphenyl co-treated with 2,4,5,2',5'-pentachlorobiphenyl co-treated with 2,2',3',4,4',5-hexachlorobiphenyl co-treated with 2,4,5,2',4',5'-hexachlorobiphenyl co-treated with PCB 180] results in decreased expression of OR6AE1 mRNA (PMID 25510870)
- [the compound co-treated with 2,5,2',5'-tetrachlorobiphenyl co-treated with 2,4,5,2',5'-pentachlorobiphenyl co-treated with 2,2',3',4,4',5-hexachlorobiphenyl co-treated with 2,4,5,2',4',5'-hexachlorobiphenyl co-treated with PCB 180] results in decreased expression of OR6B2B mRNA (PMID 25510870)
- [the compound co-treated with 2,5,2',5'-tetrachlorobiphenyl co-treated with 2,4,5,2',5'-pentachlorobiphenyl co-treated with 2,2',3',4,4',5-hexachlorobiphenyl co-treated with 2,4,5,2',4',5'-hexachlorobiphenyl co-treated with PCB 180] results in decreased expression of OR6B9 mRNA (PMID 25510870)
- [the compound co-treated with 2,5,2',5'-tetrachlorobiphenyl co-treated with 2,4,5,2',5'-pentachlorobiphenyl co-treated with 2,2',3',4,4',5-hexachlorobiphenyl co-treated with 2,4,5,2',4',5'-hexachlorobiphenyl co-treated with PCB 180] results in decreased expression of OR6C201 mRNA (PMID 25510870)
- [the compound co-treated with 2,5,2',5'-tetrachlorobiphenyl co-treated with 2,4,5,2',5'-pentachlorobiphenyl co-treated with 2,2',3',4,4',5-hexachlorobiphenyl co-treated with 2,4,5,2',4',5'-hexachlorobiphenyl co-treated with PCB 180] results in decreased expression of OR6Y1 mRNA (PMID 25510870)
- [the compound co-treated with 2,5,2',5'-tetrachlorobiphenyl co-treated with 2,4,5,2',5'-pentachlorobiphenyl co-treated with 2,2',3',4,4',5-hexachlorobiphenyl co-treated with 2,4,5,2',4',5'-hexachlorobiphenyl co-treated with PCB 180] results in increased expression of OR7G31 mRNA (PMID 25510870)
- [the compound co-treated with 2,5,2',5'-tetrachlorobiphenyl co-treated with 2,4,5,2',5'-pentachlorobiphenyl co-treated with 2,2',3',4,4',5-hexachlorobiphenyl co-treated with 2,4,5,2',4',5'-hexachlorobiphenyl co-treated with PCB 180] results in decreased expression of OR8B12 mRNA (PMID 25510870)
- [the compound co-treated with 2,5,2',5'-tetrachlorobiphenyl co-treated with 2,4,5,2',5'-pentachlorobiphenyl co-treated with 2,2',3',4,4',5-hexachlorobiphenyl co-treated with 2,4,5,2',4',5'-hexachlorobiphenyl co-treated with PCB 180] results in decreased expression of OR8B55 mRNA (PMID 25510870)
- [the compound co-treated with 2,5,2',5'-tetrachlorobiphenyl co-treated with 2,4,5,2',5'-pentachlorobiphenyl co-treated with 2,2',3',4,4',5-hexachlorobiphenyl co-treated with 2,4,5,2',4',5'-hexachlorobiphenyl co-treated with PCB 180] results in increased expression of OR8C20 mRNA (PMID 25510870)
- [the compound co-treated with 2,5,2',5'-tetrachlorobiphenyl co-treated with 2,4,5,2',5'-pentachlorobiphenyl co-treated with 2,2',3',4,4',5-hexachlorobiphenyl co-treated with 2,4,5,2',4',5'-hexachlorobiphenyl co-treated with PCB 180] results in decreased expression of OR8K18 mRNA (PMID 25510870)
- [the compound co-treated with 2,5,2',5'-tetrachlorobiphenyl co-treated with 2,4,5,2',5'-pentachlorobiphenyl co-treated with 2,2',3',4,4',5-hexachlorobiphenyl co-treated with 2,4,5,2',4',5'-hexachlorobiphenyl co-treated with PCB 180] results in decreased expression of OR8K23 mRNA (PMID 25510870)
- [the compound co-treated with 2,5,2',5'-tetrachlorobiphenyl co-treated with 2,4,5,2',5'-pentachlorobiphenyl co-treated with 2,2',3',4,4',5-hexachlorobiphenyl co-treated with 2,4,5,2',4',5'-hexachlorobiphenyl co-treated with PCB 180] results in decreased expression of ORM1 mRNA (PMID 25510870)
- [the compound co-treated with 2,5,2',5'-tetrachlorobiphenyl co-treated with 2,4,5,2',5'-pentachlorobiphenyl co-treated with 2,2',3',4,4',5-hexachlorobiphenyl co-treated with 2,4,5,2',4',5'-hexachlorobiphenyl co-treated with PCB 180] results in increased expression of OTUD4 mRNA (PMID 25510870)
- [the compound co-treated with 2,5,2',5'-tetrachlorobiphenyl co-treated with 2,4,5,2',5'-pentachlorobiphenyl co-treated with 2,2',3',4,4',5-hexachlorobiphenyl co-treated with 2,4,5,2',4',5'-hexachlorobiphenyl co-treated with PCB 180] results in increased expression of OTX1 mRNA (PMID 25510870)
- [the compound co-treated with 2,5,2',5'-tetrachlorobiphenyl co-treated with 2,4,5,2',5'-pentachlorobiphenyl co-treated with 2,2',3',4,4',5-hexachlorobiphenyl co-treated with 2,4,5,2',4',5'-hexachlorobiphenyl co-treated with PCB 180] results in decreased expression of OVGP1 mRNA (PMID 25510870)
- [the compound co-treated with 2,5,2',5'-tetrachlorobiphenyl co-treated with 2,4,5,2',5'-pentachlorobiphenyl co-treated with 2,2',3',4,4',5-hexachlorobiphenyl co-treated with 2,4,5,2',4',5'-hexachlorobiphenyl co-treated with PCB 180] results in decreased expression of OXCT2A mRNA (PMID 25510870)

Compound: 2,4,4'-trichlorobiphenyl (MeSH C081766)
